Caption: Photosynthesis in non-leaf tissues in outer and inner parts of the organ, proposed by Henry et al. [102]. Key reactions in inner tissues (without light) to capture respired carbon: PEPC, phosphoenolpyruvate carboxylase; MDH, malate dehydrogenase. Reactions in outer tissues (with light): ME, malic enzyme; RuBisCO, Ribulose-1,5-bisphosphate carboxylase/oxygenase; PPDK, Pyruvate orthophosphate dikinase. Adapted from Henry et al. [102]. Reproduced with permission from Robert Henry, Pathways of Photosynthesis in Non-Leaf Tissues; published by MDPI, 2020
Paper: Fruit Photosynthesis: More to Know about Where, How and Why. Andreia Garrido, et al. Plants (Basel). 2023 Jul;12(13). PMC10347175, F2
Pathway figure: Photosynthesis in non-leaf tissues in outer and inner parts of the organ, proposed by Henry et al
